MNXR203212: aliphatic sulfonate oxidoreductase

Reaction: an aliphatic sulfonate + 4 oxidized [4Fe-4S]-[ferredoxin] + 2 H2O = 4 reduced [4Fe-4S]-[ferredoxin] + sulfite + a carboxylate
Not balanced or not checked.
Compounds:
- an aliphatic sulfonate (MNXM1561390; chebi:231625), CH2O3S*, charge -1, SMILES [*]CS(=O)(=O)[O-]
- oxidized [4Fe-4S]-[ferredoxin] (MNXM1563418; rheaG:18797)
- H2O (WATER; mnx:WATER), H2O, charge 0, SMILES [H]O[H]
- reduced [4Fe-4S]-[ferredoxin] (MNXM1563419; rheaG:18798)
- sulfite (MNXM726339; chebi:17359), O3S, charge -2, SMILES O=S([O-])[O-]
- a carboxylate (MNXM739611; chebi:29067), CO2*, charge -1, SMILES [*]C(=O)[O-]
EC numbers: 1.97.1.13 (aliphatic sulfonate oxidoreductase)

The same reaction in each source database:
- Rhea 80643: an aliphatic sulfonate + 4 oxidized [4Fe-4S]-[ferredoxin] + 2 H2O = 4 reduced [4Fe-4S]-[ferredoxin] + a carboxylate + sulfite + 6 H(+)
